Relations of Homo sapiens ELN in Comparative Toxicogenomics Database, through Pathway Commons
Pathway Commons computed the links between genes from records about chemicals. Many just mean that two genes share a chemical or a treatment in the cited papers.

ELN has its expression controlled by ABCB4.
ELN is affected by 2,2',5,5'-tetrachlorobiphenyl [PMID 36804509]; 2,3,7,8-tetrachlorodibenzodioxine [PMID 24680724, 26377647, 34747641, 36370075]; 5-fluorouracil [PMID 15205334]; D-penicillamine [PMID 3954958]; Dasatinib [PMID 20579391]; N(alpha)-methyl-L-tryptophan [PMID 31054353]; Y-27632 [PMID 30682444]; Zinc deficiency [PMID 12888634]; acrylamide [PMID 32763439]; all-trans-retinoic acid [PMID 23724009]; benzo[a]pyrene [PMID 27901495, 30157460]; bisphenol A [PMID 25594700, 29275510, 30816183, 32145629, 34947998]; cadmium atom [PMID 35301059]; calcitriol [PMID 26485663]; doxorubicin [PMID 15205334, 29803840]; ethylparaben [PMID 37690743]; lead(0) [PMID 28903495, 31636367]; nickel atom [PMID 25583101]; palbociclib [PMID 21880723]; perfluorooctanoic acid [PMID 27153767]; radicicol [PMID 21880723]; retinoid [PMID 16055107]; sodium arsenite [PMID 28589171]; triclosan [PMID 30510588].